MNXR203289: reaction in the MetaNetX namespace

Reaction: acetyl-CoA (MNXM1104266) + dideacetyl astellolide A (MNXM1411844) = 14-deacetyl astellolide A (MNXM1114821) + CoA (MNXM727276)
Mass and charge balanced.
Compounds:
- acetyl-CoA (MNXM1104266; chebi:57288), C23H34N7O17P3S, charge -4, SMILES CC(=O)SCCNC(=O)CCNC(=O)[C@H](O)C(C)(C)COP(=O)([O-])OP(=O)([O-])OC[C@H]1O[C@@H](N2C=NC3=C2N=CN=C3N)[C@H](O)[C@@H]1OP(=O)([O-])[O-]
- dideacetyl astellolide A (MNXM1411844; chebi:231786), C22H26O6, charge 0, SMILES C[C@]1(CO)CCC[C@]2(CO)C3=C(C[C@@H](OC(=O)C4=CC=CC=C4)[C@@H]12)C(=O)OC3
- 14-deacetyl astellolide A (MNXM1114821; chebi:149667), C24H28O7, charge 0, SMILES CC(=O)OC[C@]12CCC[C@](C)(CO)[C@@H]1[C@H](OC(=O)C1=CC=CC=C1)CC1=C2COC1=O
- CoA (MNXM727276; chebi:57287), C21H32N7O16P3S, charge -4, SMILES CC(C)(COP(=O)([O-])OP(=O)([O-])OC[C@H]1O[C@@H](N2C=NC3=C2N=CN=C3N)[C@H](O)[C@@H]1OP(=O)([O-])[O-])[C@@H](O)C(=O)NCCC(=O)NCCS

The same reaction in each source database:
- Rhea 81075: dideacetyl astellolide A + acetyl-CoA = 14-deacetyl astellolide A + CoA
